2-deoxy-D-ribose 1-phosphate degradation in Streptococcus equi subsp. zooepidemicus (strain H70)

Class: Carbohydrate degradation

Sub-pathway: D-glyceraldehyde 3-phosphate and acetaldehyde from 2-deoxy-alpha-D-ribose 1-phosphate
Step 1 of 2: Phosphopentomutase, gene deoB (SZO_08080), UniProt C0ME45, EC 5.4.2.7
  2-deoxy-alpha-D-ribose 1-phosphate = 2-deoxy-D-ribose 5-phosphate [RHEA:27658]
  alpha-D-ribose 1-phosphate = D-ribose 5-phosphate [RHEA:18793]
  Cofactors: Mn(2+)
  Location: Cytoplasm
  Evidence for the pathway: by sequence model
Step 2 of 2: Deoxyribose-phosphate aldolase, gene deoC (SZO_10260), UniProt C0MG52, EC 4.1.2.4
  2-deoxy-D-ribose 5-phosphate = D-glyceraldehyde 3-phosphate + acetaldehyde [RHEA:12821]
  Location: Cytoplasm
  Evidence for the pathway: by sequence model
